Text mining of the figure suggests these Homo sapiens genes: TRA, BRAF, EIF2A, EIF2D, ATF4, XBP1, ATF6

Caption: Cooperation of 17-aminogeldanamycin (AG) and trametinib (TRA) or vemurafenib (PLX) a A schematic summary of molecular effects of TRA, and PLX activity, and 17-aminogeldanamycin-mediated HSP90 inhibition in melanoma cells. Alterations accompanying acute (4–6 h) and prolonged (22–24 h) response are shown. See discussion for additional comments. ERAD, endoplasmic reticulum-associated protein degradation b Transcript levels of XBP1 s, GRP78, HSP70 and CHOP were determined by qRT-PCR in drug-naïve BRAFV600E and NRASQ61R melanoma cell lines, and expressed relatively to the median value in all five cell lines. *p ≤ 0.05 versus median value
Paper: 17-Aminogeldanamycin selectively diminishes IRE1α-XBP1s pathway activity and cooperatively induces apoptosis with MEK1/2 and BRAFV600E inhibitors in melanoma cells of different genetic subtypes. Aleksandra Mielczarek-Lewandowska, et al. Apoptosis. 2019;24(7):596-611. PMC6598962, F6
Pathway figure: Cooperation of 17-aminogeldanamycin (AG) and trametinib (TRA) or vemurafenib (PLX) a A schematic summary of molecular effects of TRA, and PLX activity, and 17-aminogeldanamycin-mediated HSP90 inhibition in melanoma cells
